Organism: Mus musculus
Source: TRRUST v2
Content: regulatory links found by sentence-based text mining and checked by hand

Targets, direction not stated (1):
- Hoxa10 (homeobox A10): PMID 22566606

Transcription factor: Setbp1 (SET binding protein 1)
